Serine/threonine-protein phosphatase PP1-gamma catalytic subunit (gene PPP1CC, UniProt P36873, HMDBP01893, locus 12q24.1-q24.2); also called PP-1G, Protein phosphatase 1C catalytic subunit

Organism: Homo sapiens
EC: 3.1.3.16
Location: Nucleus; Nucleus; Nucleus; Cytoplasm; nucleolus; Nucleus speckle; Chromosome; centromere; nucleoplasm; kinetochore; Cleavage furrow; Midbody
General function: Involved in hydrolase activity
Specific function: Protein phosphatase that associates with over 200 regulatory proteins to form highly specific holoenzymes which dephosphorylate hundreds of biological targets. Protein phosphatase 1 (PP1) is essential for cell division, and participates in the regulation of glycogen metabolism, muscle contractility and protein synthesis. Dephosphorylates RPS6KB1. Involved in regulation of ionic conductances and long-term synaptic plasticity. May play an important role in dephosphorylating substrates such as the postsynaptic density-associated Ca(2+)/calmodulin dependent protein kinase II. Component of the PTW/PP1 phosphatase complex, which plays a role in the control of chromatin structure and cell cycle progression during the transition from mitosis into interphase.
Domains: Metallophos (PF00149)

Reactions:
A phosphoprotein + Water = a protein + Phosphate (experimental data)

Pathways:
Alcoholism (map05034); Amphetamine addiction (map05031); Dopaminergic synapse (map04728); Focal adhesion (map04510); Herpes simplex virus 1 infection (map05168); Hippo signaling pathway (map04390); Insulin signaling pathway (map04910); Long-term potentiation (map04720); mRNA surveillance pathway (map03015); Oocyte meiosis (map04114); Proteoglycans in cancer (map05205); Regulation of actin cytoskeleton (map04810); Vascular smooth muscle contraction (map04270)

Associated metabolites:
Fe2+; Manganese; Calcium; Phosphate; Water; Glycogen; Okadaic acid (PMID 17139284, 17016423, 10592235)

Gene Ontology:
Biological process: regulation of nucleocytoplasmic transport; small molecule metabolic process; triglyceride catabolic process; cell division; negative regulation of transforming growth factor beta receptor signaling pathway; protein dephosphorylation; transforming growth factor beta receptor signaling pathway; glycogen metabolic process; mitotic prometaphase
Cellular component: condensed chromosome kinetochore; cytosol; mitochondrion; PTW/PP1 phosphatase complex; mitochondrial outer membrane; nucleolus; cleavage furrow; MLL5-L complex; midbody; nuclear speck
Function: hydrolase activity; catalytic activity
Molecular function: protein serine/threonine phosphatase activity; metal ion binding

References:
PMID 15489334, PMID 19608861, PMID 18669648, PMID 19413330, PMID 19377461, PMID 11739654, PMID 11564868, PMID 12226088, PMID 15705855, PMID 9414128, PMID 8394140, PMID 8111128, PMID 7556599, PMID 12529430, PMID 16492807, PMID 17965019, PMID 7500362